Ortholog: alcohol dehydrogenase
KEGG ortholog K00001
Symbol: ADH
EC: 1.1.1.1

Reactions catalysed
Primary alcohol + NAD+ <=> Aldehyde + NADH + H+ (R00623)
Ethanol + NAD+ <=> Acetaldehyde + NADH + H+ (R00754)
Retinol + NAD+ <=> Retinal + NADH + H+ (R02124)
3alpha,7alpha,26-Trihydroxy-5beta-cholestane + NAD+ <=> 3alpha,7alpha-Dihydroxy-5beta-cholestan-26-al + NADH + H+ (R04805)
3,4-Dihydroxyphenylethyleneglycol + NAD+ <=> 3,4-Dihydroxymandelaldehyde + NADH + H+ (R04880)
trans-3-Chloro-2-propene-1-ol + NAD+ <=> trans-3-Chloroallyl aldehyde + NADH + H+ (R05233)
cis-3-Chloro-2-propene-1-ol + NAD+ <=> cis-3-Chloroallyl aldehyde + NADH + H+ (R05234)
1-Hydroxymethylnaphthalene + NAD+ <=> 1-Naphthaldehyde + NADH + H+ (R06917)
(2-Naphthyl)methanol + NAD+ <=> 2-Naphthaldehyde + NADH + H+ (R06927)
Chloral hydrate + NADH + H+ <=> Trichloroethanol + NAD+ + H2O (R07105)
Aldophosphamide + NADH + H+ <=> Alcophosphamide + NAD+ (R08281)
2-Phenyl-1,3-propanediol monocarbamate + NAD+ <=> 3-Carbamoyl-2-phenylpropionaldehyde + NADH + H+ (R08306)
4-Hydroxy-5-phenyltetrahydro-1,3-oxazin-2-one + NAD+ <=> 5-Phenyl-1,3-oxazinane-2,4-dione + NADH + H+ (R08310)

Pathways
Glycolysis / Gluconeogenesis (map00010)
Fatty acid degradation (map00071)
Tyrosine metabolism (map00350)
Pyruvate metabolism (map00620)
Retinol metabolism (map00830)
Metabolic pathways (map01100)
Biosynthesis of secondary metabolites (map01110)
Microbial metabolism in diverse environments (map01120)

Functional classification
Enzymes > 1. Oxidoreductases > 1.1  Acting on the CH-OH group of donors > 1.1.1  With NAD+ or NADP+ as acceptor > 1.1.1.1  alcohol dehydrogenase

Genes in model organisms
Drosophila melanogaster (fruit fly): CG18814, Adh, CG4842
Arabidopsis thaliana (thale cress): AT1G32780, AT1G64710, AT5G24760
Oryza sativa japonica (Japanese rice): 4330090, 4348152
Mycobacterium tuberculosis H37Rv: adhE1, adh

Cross-references
COG: COG0604 COG1028 COG1062 COG1063 COG1064 COG1454
GO: 0004022 0004023 0004024 0004025
